UDP-N-acetyl-alpha-D-glucosamine biosynthesis in Neisseria meningitidis serogroup A / serotype 4A (strain DSM 15465 / Z2491)

Class: Nucleotide-sugar biosynthesis

Sub-pathway: N-acetyl-alpha-D-glucosamine 1-phosphate from alpha-D-glucosamine 6-phosphate (route II)
Step 2 of 2: Bifunctional protein GlmU, gene glmU (NMA0284), UniProt Q9JWN3, EC 2.7.7.23, 2.3.1.157
  alpha-D-glucosamine 1-phosphate + acetyl-CoA = N-acetyl-alpha-D-glucosamine 1-phosphate + CoA + H(+) [RHEA:13725]
  N-acetyl-alpha-D-glucosamine 1-phosphate + UTP + H(+) = UDP-N-acetyl-alpha-D-glucosamine + diphosphate [RHEA:13509]
  Cofactors: Mg(2+)
  Location: Cytoplasm
  Evidence for the pathway: by sequence model

Sub-pathway: UDP-N-acetyl-alpha-D-glucosamine from N-acetyl-alpha-D-glucosamine 1-phosphate
Step 1 of 1: Bifunctional protein GlmU, gene glmU (NMA0284), UniProt Q9JWN3, EC 2.7.7.23, 2.3.1.157
  alpha-D-glucosamine 1-phosphate + acetyl-CoA = N-acetyl-alpha-D-glucosamine 1-phosphate + CoA + H(+) [RHEA:13725]
  N-acetyl-alpha-D-glucosamine 1-phosphate + UTP + H(+) = UDP-N-acetyl-alpha-D-glucosamine + diphosphate [RHEA:13509]
  Cofactors: Mg(2+)
  Location: Cytoplasm
  Function: Catalyzes the last two sequential reactions in the de novo biosynthetic pathway for UDP-N-acetylglucosamine (UDP-GlcNAc). The C-terminal domain catalyzes the transfer of acetyl group from acetyl coenzyme A to glucosamine-1-phosphate (GlcN-1-P) to produce N-acetylglucosamine-1-phosphate (GlcNAc-1-P), which is converted into UDP-GlcNAc by the transfer of uridine 5-monophosphate (from uridine 5-triphosphate), a reaction catalyzed by the N-terminal domain.
  Evidence for the pathway: by sequence model
